Hydroxymethylpyrimidine/phosphomethylpyrimidine kinase THI21 (THI21, YPL258C, UniProt Q08975); also called Hydroxymethylpyrimidine kinase, HMP kinase, Hydroxymethylpyrimidine phosphate kinase, HMP-P kinase, HMP-phosphate kinase, HMPP kinase

Organism: Saccharomyces cerevisiae S288C
EC: 2.7.1.49, 2.7.4.7
General function: Involved in phosphomethylpyrimidine kinase activity
Specific function: Catalyzes the phosphorylation of hydroxymethylpyrimidine phosphate (HMP-P) to HMP-PP, and also probaby that of HMP to HMP- P

Reactions
Adenosine triphosphate + 4-amino-5-hydroxymethyl-2-methylpyrimidine => 4-amino-2-methyl-5-phosphomethylpyrimidine + ADP
Adenosine triphosphate + 4-amino-2-methyl-5-phosphomethylpyrimidine => ADP + 4-amino-2-methyl-5-diphosphomethylpyrimidine
Adenosine triphosphate + 4-amino-5-hydroxymethyl-2-methylpyrimidine => 4-amino-2-methyl-5-phosphomethylpyrimidine + hydron + ADP
4-amino-2-methyl-5-phosphomethylpyrimidine + Adenosine triphosphate => 4-amino-2-methyl-5-diphosphomethylpyrimidine + ADP

Pathways
Vitamin B1/Thiamine metabolism (PW002486); Thiamine metabolism (ec00730)

Metabolites
Adenosine triphosphate; 4-amino-2-methyl-5-diphosphomethylpyrimidine; 4-amino-5-hydroxymethyl-2-methylpyrimidine; 4-amino-2-methyl-5-phosphomethylpyrimidine; Toxopyrimidine; hydron; ADP

Gene Ontology
Function: catalytic activity; transferase activity; transferase activity, transferring phosphorus-containing groups; kinase activity; phosphomethylpyrimidine kinase activity
Process: metabolic process; cellular metabolic process; cellular aromatic compound metabolic process; thiamin and derivative metabolic process; thiamin metabolic process; thiamin biosynthetic process

References
PMID 9169875, PMID 10383756